Relations between molecules in a Homo sapiens pathway from INOH.
The pairs below are inferred automatically from reactions and complexes. Any citations are for those, not for the pair itself. Where INOH names a whole class, such as kinases, every member is listed, tested or not.

- BAX changes the state of CYCS [PMID 9873064, 10809769, 12376548, 12660240, 12941691, 16200196].
- BID changes the state of BAX [PMID 16200196, 21458670].
- ITCH changes the state of CFLAR [PMID 16469705, 16537970].
- BAX controls transport of CYCS [PMID 12660240, 12941691, 16200196].
- Found in complexes with one another: FADD, TRADD [PMID 12796506, 16537970].
- Found in complexes with one another: RIPK1, TRADD [PMID 8612133, 16537970, 20005846].
- Found in complexes with one another: RIPK2, TRADD [PMID 16537970].
- Found in complexes with one another: RIPK3, TRADD [PMID 16537970].
- Found in complexes with one another: TNFRSF1A, TRADD [PMID 8612133, 8943045, 16537970, 20005846].
- Found in complexes with one another: TRADD, TRAF2 [PMID 8612133, 8943045, 12796506, 16537970, 20005846].
- Found in complexes with one another: TNF, TNFRSF1A [PMID 8612133, 16537970, 20005846].
- Found in complexes with one another: MAP3K5, TRAF2 [PMID 16537970].

Genes (14): BAX, BID, CFLAR, CYCS, FADD, ITCH, MAP3K5, RIPK1, RIPK2, RIPK3, TNF, TNFRSF1A, TRADD, TRAF2

Pathway: TNFR1 signaling pathway ( TNFR1 signaling pathway )